# Type XII RTKs: TIE family of angiopoietin receptors
Organism: Homo sapiens
Source: scConnect, family

Members (2):
- TEK, TIE1